# SMOC1
Organism: Homo sapiens
Protein name: SPARC-related modular calcium-binding protein 1

Receptors in cell-cell communication lists:
SMOC2 (SPARC-related modular calcium-binding protein 2): listed by ICELLNET v2; PMID 36178190